Pathway figure: Expression and regulatory network of miRNAs in head and neck squamous cell carcinoma
Paper: PMC8797951
